# ATP4A
Class: transporter
Family: H+/K+-ATPases
Genes: human ATP4A; mouse Atp4a; rat Atp4a

Ligands:
1. Approved drug: esomeprazole (inhibitor, inhibition, selective; human)
2. Approved drug: ilaprazole (inhibitor, inhibition; pIC50 8.1; rabbit; PMID 11304936)
3. Approved drug: linaprazan (inhibitor, inhibition; pIC50 6.5; human; PMID 19467868)
4. Approved drug: omeprazole (inhibitor, inhibition, selective; human)
5. Approved drug: revaprazan (inhibitor, inhibition; pIC50 6.5; pig; PMID 20810280)
6. Approved drug: revaprazan (inhibitor, inhibition; pIC50 5.6; pig; PMID 35604136)
7. Approved drug: tegoprazan (inhibitor, inhibition; pIC50 6.3; human; PMID 29180359)
8. Approved drug: vonoprazan (inhibitor, inhibition; pIC50 7.7; pig; PMID 22512618)
9. Approved drug: zastaprazan (inhibitor, inhibition; pIC50 7.8; pig; PMID 37147903)